Presumed benzoate-catabolic pathway via ortho cleavage in P
Carbazole-Degradative IncP-7 Plasmid pCAR1.2 Is Structurally Unstable in Pseudomonas fluorescens Pf0-1, Which Accumulates Catechol, the Intermediate of the Carbazole Degradation Pathway  . Yurika Takahashi, et al. Appl Environ Microbiol. 2009 Jun;75(12):3920-3929. PMC2698365, F5

(A) Presumed benzoate-catabolic pathway via ortho cleavage in P. fluorescens Pf0-1. Benzoate is mineralized to tricarboxylic acid cycle intermediates via catechol and β-ketoadipate (indicated by solid arrows). The names of the enzyme are as follows: BenABC, benzoate 1,2-dioxygenase; BenD, cis-dihydroxycyclohexa-3,5-diene-1-carboxylate dehydrogenase; CatA, catechol 1,2-dioxygenase; CatB, cis,cis-muconate-lactonizing enzyme; CatC, muconolactone isomerase; PcaD, β-ketoadipate enol-lactone hydrolase; PcaIJ, β-ketoadipate succinyl-CoA transferase; and PcaF, β-ketoadipyl-CoA thiolase. (B) Organization of the ben-cat gene clusters in the P. fluorescens Pf0-1 chromosome. The ORF numbers are indicated below; the ORFs (Pfl_2320 to Pfl_2327 and Pfl_2961 to Pfl_2969) were named according to our homology search results. The cat gene cluster is compared to those from the P. putida KT2440 and P. aeruginosa PAO1 chromosomes. Black, gray, and white pentagons indicate regulatory genes, catabolic genes, and other unrelated ORFs, respectively. Homologous regions are indicated by dotted lines.
